MicroRNA biogenesis pathways in cancer
MicroRNA biogenesis pathways in cancer. Shuibin Lin, et al. Nat Rev Cancer. ;15(6):321-333. PMC4859809, F1

MicroRNA (miRNA) genes are transcribed as primary miRNAs (pri-miRNAs) by RNA polymerase II (Pol II) in the nucleus. The long pri-miRNAs are cleaved by Microprocessor, which includes DROSHA and DiGeorge syndrome critical region 8 (DGCR8), to produce the 60–70-nucleotide precursor miRNAs (pre-miRNAs). The pre-miRNAs are then exported from the nucleus to the cytoplasm by exportin 5 (XPO5) and further processed by DICER1, a ribonuclease III (RIII) enzyme that produces the mature miRNAs. One strand of the mature miRNA (the guide strand) is loaded into the miRNA-induced silencing complex (miRISC), which contains DICER1 and Argonaute (AGO) proteins, directs the miRISC to target mRNAs by sequence complementary binding and mediates gene suppression by targeted mRNA degradation and translational repression in processing bodies (P-bodies). TRBP, transactivation-responsive RNA-binding protein.

Text mining of the figure suggests these Homo sapiens genes: AGO1, AGO4, AGO2, AGO3, DICER1, XPO5, DGCR8, DROSHA
